Type: synthetic organic

Targets:
D1 receptor [Drd1] (allosteric modulator, positive; pEC50 7.2; mouse; PMID 31532644)
D1 receptor [DRD1] (allosteric modulator, positive, selective; pEC50 8.6; human; PMID 31532644)

Ligand: mevidalen